Emetine hydrochloride (USP)
KEGG drug D03985

[Properties]
- Formula: C29H40N2O4. 2HCl
- Exact mass: 552.2522
- Mol weight: 553.56

[Efficacy]
- Antiprotozoal, Emetic

[Classification]
- Anatomical Therapeutic Chemical (ATC) classification > P ANTIPARASITIC PRODUCTS, INSECTICIDES AND REPELLENTS > P01 ANTIPROTOZOALS > P01A AGENTS AGAINST AMOEBIASIS AND OTHER PROTOZOAL DISEASES > P01AX Other agents against amoebiasis and other protozoal diseases > P01AX02 Emetine
- Antimicrobials > Antiparasitics > Agents against Amebiasis and other antiprotozoals > Others

[Comment]
- ATC code: P01AX02
- Chemical structure group: DG01011

[Cross-references]
- CAS: 316-42-7
- PubChem: 47205968
- ChEBI: 149551
- LigandBox: D03985
- NIKKAJI: J257.270B
